Curated chemical-gene interactions, Comparative Toxicogenomics Database
Organism: Homo sapiens

The compound results in increased expression of protein:
- H2AX (PMID 31154085)

Compound: otosenine (MeSH C432462)
